Operon: metI to metC operon
Species: Bacillus subtilis 168
Database: SubtiWiki

Genes in order:
1. metI (BSU_11870): O-succinylhomoserine lyase (L-cysteine, H2S, methanethiol, elimination)
2. metC (BSU_11880): cystathionine beta-lyase

Transcription termination/ antitermination: S-box
Sigma factor: sigA
